Data on one enzyme class from the literature (BRENDA) (part 5 of 7)
Reaction: Hydrolysis of the bonds linking certain hydrophobic residues in hemoglobin or globin. Also cleaves the small molecule substrates such as Ala-Leu-Glu-Arg-Thr-Phe!Phe(NO2)-Ser-Phe-Pro-Thr
IC50 in Plasmodium falciparum: 0.000202 mM for N-[4-(([2-(dibutylamino)ethyl][(4-pentylphenyl)carbonyl]amino)methyl)phenyl]piperidine-3-carboxamide (IC50: 202 nM) [Corminboeuf 2006]; 0.000212 mM for N-[2-(dibutylamino)ethyl]-4-pentyl-N-(4-pyridin-4-ylbenzyl)benzamide (IC50: 212 nM) [Corminboeuf 2006]; 0.000224 mM for N-[2-(dibutylamino)ethyl]-4-pentyl-N-[4-(phenylamino)benzyl]benzamide (IC50: 224 nM) [Corminboeuf 2006]; 0.00024 mM for N-[2-(dibutylamino)ethyl]-4-pentyl-N-[4-(1H-pyrrol-1-yl)benzyl]benzamide (IC50: 240 nM) [Corminboeuf 2006]; 0.000243 mM for N-[4-(([2-(dibutylamino)ethyl][(4-pentylphenyl)carbonyl]amino)methyl)phenyl]pyrazine-2-carboxamide (IC50: 243 nM) [Corminboeuf 2006]; 0.000289 mM for N-(4-[benzyl(methyl)amino]benzyl)-N-[2-(dibutylamino)ethyl]-4-pentylbenzamide (IC50: 289 nM) [Corminboeuf 2006]; 0.000334 mM for N-[4-(1,3-benzodioxol-5-yl)benzyl]-4-pentyl-N-(2-piperidin-1-ylethyl)benzamide (IC50: 334 nM) [Corminboeuf 2006]; 0.000334 mM for N-[4-(1,3-benzodioxol-5-yl)benzyl]-N-(2-[benzyl(2-hydroxyethyl)amino]ethyl)-4-pentylbenzamide (IC50: 334 nM) [Corminboeuf 2006]; 0.000369 mM for N-[2-(dibutylamino)ethyl]-4-pentyl-N-(4-piperidin-1-ylbenzyl)benzamide (IC50: 369 nM) [Corminboeuf 2006]; 0.000374 mM for N-[2-(dibutylamino)ethyl]-4-pentyl-N-(4-pyridin-3-ylbenzyl)benzamide (IC50: 374 nM) [Corminboeuf 2006]; 0.00038 mM for N-[2-(dibutylamino)ethyl]-4-pentyl-N-(4-pyridin-2-ylbenzyl)benzamide (IC50: 380 nM) [Corminboeuf 2006]; 0.000429 mM for N-[4-(benzylamino)benzyl]-N-[2-(dibutylamino)ethyl]-4-pentylbenzamide (IC50: 429 nM) [Corminboeuf 2006]; 0.000437 mM for N-(4-[6-(1,3-benzodioxol-5-yl)pyridin-3-yl]benzyl)-N-[2-(dibutylamino)ethyl]-4-pentylbenzamide (IC50: 437 nM) [Corminboeuf 2006]; 0.000439 mM for N-[4-(1,3-benzodioxol-5-yl)benzyl]-N-(2-([2-(diethylamino)ethyl](ethyl)amino)ethyl)-4-pentylbenzamide (IC50: 439 nM) [Corminboeuf 2006]; 0.000463 mM for [4'-(([2-(dibutylamino)ethyl][(4-pentylphenyl)carbonyl]amino)methyl)biphenyl-4-yl]acetic acid (IC50: 463 nM) [Corminboeuf 2006]; 0.000464 mM for N-[4-(([2-(dibutylamino)ethyl][(4-pentylphenyl)carbonyl]amino)methyl)phenyl]piperidine-4-carboxamide (IC50: 464 nM) [Corminboeuf 2006]; 0.000511 mM for N-[2-(dibutylamino)ethyl]-N-([4'-(2-hydroxyethoxy)biphenyl-4-yl]methyl)-4-pentylbenzamide (IC50: 511 nM) [Corminboeuf 2006]; 0.000531 mM for N-[4-(1,3-benzodioxol-5-yl)benzyl]-N-[2-(dipropylamino)ethyl]-4-pentylbenzamide (IC50: 531 nM) [Corminboeuf 2006]; 0.000531 mM for N-[2-(dibutylamino)ethyl]-4-pentyl-N-(4-pyrimidin-5-ylbenzyl)benzamide (IC50: 531 nM) [Corminboeuf 2006]
IC50 in Plasmodium falciparum: 0.000574 mM for N-[2-(dibutylamino)ethyl]-N-(4-[methyl(phenyl)amino]benzyl)-4-pentylbenzamide (IC50: 574 nM) [Corminboeuf 2006]; 0.000587 mM for N-[4-(2,2'-bipyridin-5-yl)benzyl]-N-[2-(dibutylamino)ethyl]-4-pentylbenzamide (IC50: 587 nM) [Corminboeuf 2006]; 0.000589 mM for N-[2-(dibutylamino)ethyl]-4-pentyl-N-[4-(6-phenylpyridin-3-yl)benzyl]benzamide (IC50: 589 nM) [Corminboeuf 2006]; 0.000642 mM for N-[4-(2,4'-bipyridin-5-yl)benzyl]-N-[2-(dibutylamino)ethyl]-4-pentylbenzamide (IC50: 642 nM) [Corminboeuf 2006]; 0.000646 mM for N-[4-(4-benzylpiperazin-1-yl)benzyl]-N-[2-(dibutylamino)ethyl]-4-pentylbenzamide (IC50: 646 nM) [Corminboeuf 2006]; 0.00067 mM for N-[2-(dibutylamino)ethyl]-N-[4-(1H-indol-1-yl)benzyl]-4-pentylbenzamide (IC50: 670 nM) [Corminboeuf 2006]; 0.000736 mM for N-[4-(2,2'-bipyridin-5-yl)benzyl]-N-[2-(dibutylamino)ethyl]-4-pentylbenzamide (IC50: 736 nM) [Corminboeuf 2006]; 0.001491 mM for N-[2-(dibutylamino)ethyl]-N-[4-(diethylamino)benzyl]-4-pentylbenzamide (IC50: 1491 nM) [Corminboeuf 2006]; 0.001501 mM for N-[4-(1,3-benzodioxol-5-yl)benzyl]-N-(2-[bis(1-methylethyl)amino]ethyl)-4-pentylbenzamide (IC50: 1501 nM) [Corminboeuf 2006]; 0.001519 mM for N-[4-(1,3-benzodioxol-5-yl)benzyl]-N-[2-(diethylamino)ethyl]-4-pentylbenzamide (IC50: 1519 nM) [Corminboeuf 2006]; 0.001816 mM for N-[2-(dibutylamino)ethyl]-4-pentyl-N-[4-(pyridin-4-ylamino)benzyl]benzamide (IC50: 1816 nM) [Corminboeuf 2006]; 0.001912 mM for N-(4-[5-(1,3-benzodioxol-5-yl)pyridin-2-yl]benzyl)-N-[2-(dibutylamino)ethyl]-4-pentylbenzamide (IC50: 1912 nM) [Corminboeuf 2006]; 0.002229 mM for N-[2-(dibutylamino)ethyl]-4-pentyl-N-[4-(6-pyrimidin-5-ylpyridin-3-yl)benzyl]benzamide (IC50: 2229 nM) [Corminboeuf 2006]; 0.002345 mM for N-[2-(dibutylamino)ethyl]-4-pentyl-N-[4-(5-phenylpyridin-2-yl)benzyl]benzamide (IC50: 2345 nM) [Corminboeuf 2006]; 0.002547 mM for N-[2-(dibutylamino)ethyl]-N-[4-(4-methylpiperazin-1-yl)benzyl]-4-pentylbenzamide (IC50: 2547 nM) [Corminboeuf 2006]; 0.002897 mM for N-[4-(1,3-benzodioxol-5-yl)benzyl]-N-(2-morpholin-4-ylethyl)-4-pentylbenzamide (IC50: 2897 nM) [Corminboeuf 2006]; 0.003015 mM for N-[2-(dibutylamino)ethyl]-N-(4-[methyl(pyridin-4-yl)amino]benzyl)-4-pentylbenzamide (IC50: 3015 nM) [Corminboeuf 2006]; 0.004553 mM for N-[4-(3,4'-bipyridin-6-yl)benzyl]-N-[2-(dibutylamino)ethyl]-4-pentylbenzamide (IC50: 4553 nM) [Corminboeuf 2006]; 0.005266 mM for N-[4-(3,3'-bipyridin-6-yl)benzyl]-N-[2-(dibutylamino)ethyl]-4-pentylbenzamide (IC50: 5266 nM) [Corminboeuf 2006]
IC50 in Plasmodium falciparum: 0.00853 mM for N-[2-(dibutylamino)ethyl]-4-pentyl-N-[4-(5-pyrimidin-5-ylpyridin-2-yl)benzyl]benzamide (IC50: 8530 nM) [Corminboeuf 2006]; 0.000000001631 mM for N,N-dibutyl-N'-(4-pentylbenzyl)-N'-(4-pyrimidin-5-ylbenzyl)ethane-1,2-diamine (IC50: 0.001631 nM) [Boss 2004]; 0.000000003329 mM for N-(2-aminoethyl)-N-(biphenyl-4-ylmethyl)-4-pentylbenzamide (IC50: 0.003329 nM) [Boss 2004]; 0.000056 mM for N-[4-(1,3-benzodioxol-5-yl)benzyl]-N-[2-(dibutylamino)ethyl]benzamide (IC50: 56 nM) [Boss 2004]; 0.000104 mM for N-[2-(dibutylamino)ethyl]-N-([4'-(2-hydroxyethoxy)biphenyl-4-yl]methyl)benzamide (IC50: 104 nM) [Boss 2004]; 0.000112 mM for N-[4-(benzyloxy)benzyl]-N-[2-(dibutylamino)ethyl]-4-pentylbenzamide (IC50: 112 nM) [Boss 2004]; 0.000124 mM for methyl [4'-(([2-(dibutylamino)ethyl](phenylcarbonyl)amino)methyl)biphenyl-4-yl]acetate (IC50: 124 nM) [Boss 2004]; 0.000151 mM for N-[2-(dibutylamino)ethyl]-N-([4'-(2-hydroxyethyl)biphenyl-4-yl]methyl)benzamide (IC50: 151 nM) [Boss 2004]; 0.00016 mM for N-[(4'-cyanobiphenyl-4-yl)methyl]-N-[2-(dibutylamino)ethyl]benzamide (IC50: 160 nM) [Boss 2004]; 0.000191 mM for N-[(2'-chlorobiphenyl-4-yl)methyl]-N-[2-(dibutylamino)ethyl]benzamide (IC50: 191 nM) [Boss 2004]; 0.000195 mM for N-[4-(1,3-benzodioxol-5-yl)benzyl]-N-[3-(dibutylamino)propyl]-4-pentylbenzamide (IC50:195 nM) [Boss 2004]; 0.000197 mM for [4'-(([2-(dibutylamino)ethyl](phenylcarbonyl)amino)methyl)biphenyl-4-yl]acetic acid (IC50: 197 nM) [Boss 2004]; 0.000204 mM for N-[2-(dibutylamino)ethyl]-N-(4-pyrimidin-5-ylbenzyl)benzamide (IC50: 204 nM) [Boss 2004]; 0.000208 mM for 4'-(([2-(dibutylamino)ethyl](phenylcarbonyl)amino)methyl)biphenyl-3-carboxylic acid (IC50: 208 nM) [Boss 2004]; 0.000221 mM for N-[3-(dibutylamino)propyl]-4-pentyl-N-([4'-(2-pyrrolidin-1-ylethoxy)biphenyl-4-yl]methyl)benzamide (IC50: 221 nM) [Boss 2004]; 0.000246 mM for N-[3-(dibutylamino)propyl]-N-[(4'-methoxybiphenyl-4-yl)methyl]-4-pentylbenzamide (IC50: 246 nM) [Boss 2004]; 0.000252 mM for N-(biphenyl-4-ylmethyl)-N-[2-(dibutylamino)ethyl]-4-pentylbenzamide (IC50: 252 nM) [Boss 2004]; 0.000293 mM for N-[2-(dibutylamino)ethyl]-N-[(3'-methylbiphenyl-4-yl)methyl]benzamide (IC50: 293 nM) [Boss 2004]; 0.000295 mM for N-[2-(dibutylamino)ethyl]-N-(4-pyridin-4-ylbenzyl)benzamide (IC50: 295 nM) [Boss 2004]; 0.000322 mM for N-[3-(dibutylamino)propyl]-N-[(2'-methoxybiphenyl-4-yl)methyl]-4-pentylbenzamide (IC50: 322 nM) [Boss 2004]; 0.000351 mM for N-[2-(dibutylamino)ethyl]-N-(4-pyrimidin-5-ylbenzyl)benzamide (IC50: 351 nM) [Boss 2004]
IC50 in Plasmodium falciparum: 0.00039 mM for N-[2-(dibutylamino)ethyl]-N-([3'-(trifluoromethyl)biphenyl-4-yl]methyl)benzamide (IC50: 390 nM) [Boss 2004]; 0.000407 mM for N-[(4'-chlorobiphenyl-4-yl)methyl]-N-[3-(dibutylamino)propyl]-4-pentylbenzamide (IC50: 407 nM) [Boss 2004]; 0.000428 mM for N-[2-(dibutylamino)ethyl]-N-[(3',4'-dimethoxybiphenyl-4-yl)methyl]benzamide (IC50: 428 nM) [Boss 2004]; 0.000441 mM for 2-([4'-(([2-(dibutylamino)ethyl](4-pentylbenzyl)amino)methyl)biphenyl-4-yl]oxy)ethanol (IC50: 441 nM) [Boss 2004]; 0.000446 mM for N-[(4'-chlorobiphenyl-4-yl)methyl]-N-[2-(dibutylamino)ethyl]benzamide (IC50: 446 nM) [Boss 2004]; 0.000468 mM for N-[3-(dibutylamino)propyl]-N-[(3',4'-dimethoxybiphenyl-4-yl)methyl]-4-pentylbenzamide (IC50: 468 nM) [Boss 2004]; 0.000469 mM for N-[2-(dibutylamino)ethyl]-4-pentyl-N-(3-phenoxybenzyl)benzamide (IC50: 469 nM) [Boss 2004]; 0.000495 mM for 4'-(([2-(dibutylamino)ethyl](phenylcarbonyl)amino)methyl)biphenyl-4-carboxylic acid (IC50: 495 nM) [Boss 2004]; 0.00058 mM for N-[3-(dibutylamino)propyl]-N-[(3'-methoxybiphenyl-4-yl)methyl]-4-pentylbenzamide (IC50: 580 nM) [Boss 2004]; 0.000591 mM for N-[(4'-butylbiphenyl-4-yl)methyl]-N-[2-(dibutylamino)ethyl]benzamide (IC50: 591 nM) [Boss 2004]; 0.000596 mM for N-[2-(dibutylamino)ethyl]-4-pentyl-N-[4-(trifluoromethyl)benzyl]benzamide (IC50: 596 nM) [Boss 2004]; 0.000597 mM for N-[3-(dibutylamino)propyl]-N-[(2'-methylbiphenyl-4-yl)methyl]-4-pentylbenzamide (IC50: 597 nM) [Boss 2004]; 0.000713 mM for 4'-(([2-(dibutylamino)ethyl](4-pentylbenzyl)amino)methyl)biphenyl-4-carbonitrile (IC50: 713 nM) [Boss 2004]; 0.000831 mM for N-[4-(1,3-benzodioxol-5-yl)benzyl]-N',N'-dibutyl-N-(4-pentylbenzyl)ethane-1,2-diamine (IC50: 831 nM) [Boss 2004]; 0.000845 mM for N-[4-(benzyloxy)benzyl]-N',N'-dibutyl-N-(4-pentylbenzyl)ethane-1,2-diamine (IC50: 845 nM) [Boss 2004]; 0.000918 mM for 4'-(([2-(dibutylamino)ethyl](4-pentylbenzyl)amino)methyl)biphenyl-4-carbonitrile (IC50: 918 nM) [Boss 2004]; 0.001022 mM for N,N-dibutyl-N'-[(2'-fluorobiphenyl-4-yl)methyl]-N'-(4-pentylbenzyl)ethane-1,2-diamine (IC50: 0.001022 mM) [Boss 2004]; 0.0011 mM for N-[3-(dibutylamino)propyl]-N-[(2'-methoxybiphenyl-4-yl)methyl]-4-pentylbenzamide (IC50: 0.0011 mM) [Boss 2004]; 0.001161 mM for N-(biphenyl-4-ylmethyl)-N-[2-(butylamino)ethyl]-4-pentylbenzamide (IC50: 0.001161 mM) [Boss 2004]; 0.00119 mM for N-([3',5'-bis(trifluoromethyl)biphenyl-4-yl]methyl)-N-[3-(dibutylamino)propyl]-4-pentylbenzamide (IC50: 0.00119 mM) [Boss 2004]
IC50 in Plasmodium falciparum: 0.0013 mM for N-[4-(benzyloxy)benzyl]-4-butyl-N-[2-(dibutylamino)ethyl]benzamide (IC50: 0.0013 mM) [Boss 2004]; 0.0013 mM for N,N-dibutyl-N'-(4-pentylbenzyl)-N'-(4-pyridin-2-ylbenzyl)ethane-1,2-diamine (IC50: 0.0013 mM) [Boss 2004]; 0.00147 mM for 2-[4'-(([2-(dibutylamino)ethyl](4-pentylbenzyl)amino)methyl)biphenyl-4-yl]ethanol (IC50: 0.00147 mM) [Boss 2004]; 0.0015 mM for N-(biphenyl-4-ylmethyl)-4-butyl-N-[2-(dibutylamino)ethyl]benzamide (IC50: 0.0015 mM) [Boss 2004]; 0.001603 mM for N,N-dibutyl-N'-(4-pentylbenzyl)-N'-(4-pyridin-4-ylbenzyl)ethane-1,2-diamine (IC50: 0.001603 mM) [Boss 2004]; 0.0017 mM for N-([3',5'-bis(trifluoromethyl)biphenyl-4-yl]methyl)-N-[2-(dibutylamino)ethyl]benzamide (IC50: 0.0017 mM) [Boss 2004]; 0.002 mM for N,N-dibutyl-N'-(4-pentylbenzyl)-N'-([4'-(2-pyrrolidin-1-ylethoxy)biphenyl-4-yl]methyl)ethane-1,2-diamine (IC50: 0.002 mM) [Boss 2004]; 0.002067 mM for N-(biphenyl-4-ylmethyl)-N',N'-dibutyl-N-(4-pentylbenzyl)ethane-1,2-diamine (IC50: 0.002067 mM) [Boss 2004]; 0.0023 mM for 4-butyl-N-[2-(dibutylamino)ethyl]-N-(3-phenoxybenzyl)benzamide (IC50: 0.0023 mM) [Boss 2004]; 0.002317 mM for N-(biphenyl-4-ylmethyl)-N-[2-(diethylamino)ethyl]-4-pentylbenzamide (IC50: 0.002317 mM) [Boss 2004]; 0.0034 mM for N-[4-(benzyloxy)benzyl]-4-butoxy-N-[2-(dibutylamino)ethyl]benzamide (IC50: 0.0034 mM) [Boss 2004]; 0.0039 mM for 4-butyl-N-[2-(dibutylamino)ethyl]-N-[4-(trifluoromethyl)benzyl]benzamide (IC50: 0.0039 mM) [Boss 2004]; 0.003943 mM for N-(biphenyl-4-ylmethyl)-N-(2-[bis(1-methylethyl)amino]ethyl)-4-pentylbenzamide (IC50: 0.003943 mM) [Boss 2004]; 0.0047 mM for N-(biphenyl-4-ylmethyl)-4-butoxy-N-[2-(dibutylamino)ethyl]benzamide (IC50: 0.0047 mM) [Boss 2004]; 0.0059 mM for 4-butoxy-N-[2-(dibutylamino)ethyl]-N-(3-phenoxybenzyl)benzamide (IC50: 0.0059 mM) [Boss 2004]; 0.0089 mM for N-[4-(benzyloxy)benzyl]-N-[2-(dibutylamino)ethyl]-4-propylbenzamide (IC50: 0.0089 mM) [Boss 2004]; 0.0103 mM for 4-butoxy-N-[2-(dibutylamino)ethyl]-N-[4-(trifluoromethyl)benzyl]benzamide (IC50: 0.0103 mM) [Boss 2004]; 0.0129 mM for N-(biphenyl-4-ylmethyl)-N-[2-(dibutylamino)ethyl]-4-propylbenzamide (IC50: 0.0129 mM) [Boss 2004]; 0.0159 mM for N-[2-(dibutylamino)ethyl]-N-(3-phenoxybenzyl)-4-propylbenzamide (IC50: 0.0159 mM) [Boss 2004]; 0.0396 mM for N-[2-(dibutylamino)ethyl]-4-propyl-N-[4-(trifluoromethyl)benzyl]benzamide (IC50: 0.0396 mM) [Boss 2004]; 0.00013 mM for (1S,2S,3S,4R)-3-(4-hexylphenylsulfonyl)-N-(naphthalen-2-ylmethyl)-7-azabicyclo[2.2.1]heptan-2-amine [Hof 2006]
IC50 in Plasmodium falciparum: 0.00021 mM for (1S,2S,3S,4R)-N-(3-bromobenzyl)-3-(4-hexylphenylsulfonyl)-7-azabicyclo[2.2.1]heptan-2-amine [Hof 2006]; 0.00039 mM for (1S,2S,3S,4R)-3-(4-hexylphenylsulfonyl)-N-((2'-methoxybiphenyl-3-yl)methyl)-7-azabicyclo[2.2.1]heptan-2-amine [Hof 2006]; 0.0004 mM for 3'-(((1S,2S,3S,4R)-3-(4-hexylphenylsulfonyl)-7-azabicyclo[2.2.1]heptan-2-ylamino)methyl)biphenyl-2-ol [Hof 2006]; 0.0148 mM for (1S,2S,3S,4R)-3-(4-bromophenylsulfonyl)-N-(naphthalen-2-ylmethyl)-7-azabicyclo[2.2.1]heptan-2-amine [Hof 2006]; 0.000011 mM for methyl [4'-([[1-(3-methylbutyl)piperidin-4-yl][(4-pentylphenyl)carbonyl]amino]methyl)biphenyl-4-yl]acetate [Boss 2006]; 0.000014 mM for methyl [4'-([[1-(3-methylbutyl)piperidin-4-yl][(4-pentylcyclohexyl)carbonyl]amino]methyl)biphenyl-4-yl]acetate [Boss 2006]; 0.000018 mM for N-[4-(3,4-diethylisoxazol-5-yl)benzyl]-N-[1-(3-methylbutyl)piperidin-4-yl]-4-pentylbenzamide [Boss 2006]; 0.000019 mM for N-([5-[3,5-bis(trifluoromethyl)phenyl]furan-2-yl]methyl)-N-[1-(3-methylbutyl)piperidin-4-yl]-5-pentylpyridine-2-carboxamide [Boss 2006]; 0.000031 mM for N-[4-([[1-(3-methylbutyl)piperidin-4-yl][(4-pentylphenyl)carbonyl]amino]methyl)phenyl]-1-benzothiophene-2-carboxamide [Boss 2006]; 0.000032 mM for N-[4-[5-(3,4-dimethoxybenzyl)-1,2,4-oxadiazol-3-yl]benzyl]-N-[1-(3-methylbutyl)piperidin-4-yl]-4-pentylbenzamide [Boss 2006]; 0.000034 mM for methyl [4'-([[1-(1H-imidazol-2-ylmethyl)piperidin-4-yl][(4-pentylphenyl)carbonyl]amino]methyl)biphenyl-4-yl]acetate [Boss 2006]; 0.000039 mM for 2,3-difluoro-4-methyl-N-[4-([[1-(3-methylbutyl)piperidin-4-yl][(4-pentylphenyl)carbonyl]amino]methyl)phenyl]benzamide [Boss 2006]; 0.000047 mM for N-[[5-(3,4-dichlorophenyl)furan-2-yl]methyl]-N-[1-(3-methylbutyl)piperidin-4-yl]-4-pentylbenzamide [Boss 2006]; 0.000054 mM for N-[1-(3-methylbutyl)piperidin-4-yl]-5-pentyl-N-[[4'-(piperidin-1-ylcarbonyl)biphenyl-4-yl]methyl]pyridine-2-carboxamide [Boss 2006]; 0.000067 mM for N-[[5-(2,5-dichlorophenyl)furan-2-yl]methyl]-N-[1-(3-methylbutyl)piperidin-4-yl]-4-pentylbenzamide [Boss 2006]; 0.000113 mM for N-[1-(3-methylbutyl)piperidin-4-yl]-N-[4-[methyl(pyridin-4-yl)amino]benzyl]-4-pentylbenzamide [Boss 2006]; 0.000145 mM for N-[1-(3-methylbutyl)piperidin-4-yl]-N-[4-[(2-methylquinolin-4-yl)amino]benzyl]-4-pentylbenzamide [Boss 2006]; 0.000146 mM for N-[1-(3-methylbutyl)piperidin-4-yl]-4-pentyl-N-[4-[(pyridin-3-ylmethyl)carbamoyl]benzyl]benzamide [Boss 2006]; 0.000236 mM for N-[[5-(4-chlorophenyl)isoxazol-3-yl]methyl]-N-[1-(3-methylbutyl)piperidin-4-yl]-4-pentylbenzamide [Boss 2006]
IC50 in Plasmodium falciparum: 0.02158 mM for (2R,3R,4R,5R)-2,5-bis(benzyloxy)-3,4-dihydroxy-N,N'-bis[(1S,2R)-2-hydroxy-2,3-dihydro-1H-inden-1-yl]hexanediamide [Boss 2006]; 0.0000043 mM for (1Z)-N'-{[(4-chloro-3,5-dimethylphenoxy)acetyl]oxy}-2-(3,4-dimethoxyphenyl)ethanimidamide (pH 4.5, 37°C) [Degliesposti 2009]; 0.0000045 mM for N-[(cyclopentylamino)carbonothioyl]-4-ethoxy-3-nitrobenzamide (pH 4.5, 37°C) [Degliesposti 2009]; 0.0000055 mM for 4-amino-N'-[(2,4-dichlorobenzyl)oxy]-N-(2-methylphenyl)-1,2,5oxadiazole-3-carboximidamide (pH 4.5, 37°C) [Degliesposti 2009]; 0.0000064 mM for 4-amino-N'-(benzyloxy)-N-(2-methylphenyl)-1,2,5-oxadiazole-3carboximidamide (pH 4.5, 37°C) [Degliesposti 2009]; 0.0000076 mM for N',N'''-1,2-phenylenebis[N-(3-chlorophenyl)urea] (pH 4.5, 37°C) [Degliesposti 2009]; 0.0000088 mM for N-([(2,4-dimethylphenyl)amino][(4-oxo-1,4,5,6,7,8-hexahydro-2-quinazolinyl)amino]methylene)benzamide (pH 4.5, 37°C) [Degliesposti 2009]; 0.0000095 mM for N-(3,4-dichlorophenyl)-2-[(4,6-dimethyl-2-pyrimidinyl)amino]3a,4,5,6,7,7a-hexahydro-1H-benzimidazole-1-carboxamide (pH 4.5, 37°C) [Degliesposti 2009]; 0.00003 mM for N-benzyl-2-([3-(3-nitrophenyl)acryloyl]amino)benzamide (pH 4.5, 37°C) [Degliesposti 2009]; 0.0000389 mM for N-(2-([3-(1,3-benzodioxol-5-yl)-3-oxo-1-propen-1-yl]amino)phenyl)-4-nitrobenzenesulfonamide (pH 4.5, 37°C) [Degliesposti 2009]; 0.0000426 mM for 4-amino-N'-[(2-methyl-1-naphthyl)methoxy]-1,2,5-oxadiazole-3carboximidamide (pH 4.5, 37°C) [Degliesposti 2009]; 0.0000573 mM for 6-((2-[(5-chloro-2-methoxyphenyl)amino]-2-oxoethyl)thio)-5-cyano-N-(2-methoxyphenyl)-2-methyl-4-phenyl-1,4-dihydro-3-pyridinecarboxamide (pH 4.5, 37°C) [Degliesposti 2009]; 0.0000621 mM for N-((2,3-dihydro-1,4-benzodioxin-6-ylamino)[(6-methyl-4-oxo-1,4-dihydro-2-pyrimidinyl)amino]methylene)benzamide (pH 4.5, 37°C) [Degliesposti 2009]; 0.0000875 mM for pepstatin A (pH 4.5, 37°C) [Degliesposti 2009]; 0.0000875 mM for N-(2-methoxyphenyl)-2-(5H-[1,2,4]triazino[5,6-b]indol-3ylthio)butanamide (pH 4.5, 37°C) [Degliesposti 2009]; 0.0000961 mM for 2-(1,3-benzothiazol-2-ylamino)-N-(2-chlorophenyl)-6-oxo-1,4,5,6tetrahydro-4-pyrimidinecarboxamide (pH 4.5, 37°C) [Degliesposti 2009]; 0.0001181 mM for N-((2,3-dihydro-1,4-benzodioxin-6-ylamino)[(6-oxo-4-propyl-1,6-dihydro-2-pyrimidinyl)amino]methylene)-4-methoxybenzamide (pH 4.5, 37°C) [Degliesposti 2009]; 0.0001229 mM for N-(([6-methyl-2-(4-methylphenyl)-2H-1,2,3-benzotriazol-5-yl]amino)carbonothioyl)-2-nitrobenzamide (pH 4.5, 37°C) [Degliesposti 2009]
IC50 in Plasmodium falciparum: 0.0001452 mM for 2-(1-naphthyl)-N'-[(4-nitrobenzoyl)oxy]ethanimidamide (pH 4.5, 37°C) [Degliesposti 2009]; 0.0001464 mM for N-(([2-(4-ethylphenyl)-6-methyl-2H-1,2,3-benzotriazol-5-yl]amino)carbonothioyl)-2-nitrobenzamide (pH 4.5, 37°C) [Degliesposti 2009]; 0.0001871 mM for 2-anilino-4-(3-furyl)-6-oxo-N-phenyl-1-cyclohexene-1-carboxamide (pH 4.5, 37°C) [Degliesposti 2009]; 0.000189 mM for 2-anilino-3-chloro-N-phenyl-4-(phenylimino)-2-butenamide (pH 4.5, 37°C) [Degliesposti 2009]; 0.0002011 mM for 3-chloro-N-([2-(2-methoxybenzoyl)hydrazino]carbonothioyl)-1-benzothiophene-2-carboxamide (pH 4.5, 37°C) [Degliesposti 2009]; 0.0002364 mM for N'-[(4-methoxy-3-nitrobenzoyl)oxy]-2-(1-naphthyl)ethanimidamide (pH 4.5, 37°C) [Degliesposti 2009]; 0.0002374 mM for N,N'-([(4,6-dimethyl-2-quinazolinyl)amino]methylylidene)dipropanamide (pH 4.5, 37°C) [Degliesposti 2009]; 0.000305 mM for 4-amino-N'-(benzyloxy)-N-(4-methylphenyl)-1,2,5-oxadiazole-3carboximidamide (pH 4.5, 37°C) [Degliesposti 2009]; 0.001088 mM for N-(3,4-dimethylphenyl)-N'-(imino[(4,6,7-trimethyl-2-quinazolinyl)amino]methyl)thiourea (pH 4.5, 37°C) [Degliesposti 2009]; 0.001831 mM for 6-bromo-2,3,4,9-tetrahydro-1H-carbazol-1-one Nphenylthiosemicarbazone (pH 4.5, 37°C) [Degliesposti 2009]; 0.0000002 mM for pepstatin (pH 5.0, temperature not specified in the publication) [Friedman 2009]; 0.002 mM for N-[3-[1,3-dichloro-6-(trifluoromethyl)phenanthren-9-yl]-3-hydroxypropyl]-N-pentylpentan-1-aminium (pH 5.0, temperature not specified in the publication) [Friedman 2009]; 0.002 mM for N-butyl-N-[2-[6-chloro-3-(3,4-dichlorophenyl)naphthalen-1-yl]-2-hydroxyethyl]butan-1-aminium (pH 5.0, temperature not specified in the publication) [Friedman 2009]; 0.005 mM for N-[2-hydroxy-2-(1,2,3,4-tetrahydrophenanthren-9-yl)ethyl]-4-methyl-N-(4-methylpentyl)pentan-1-aminium (pH 5.0, temperature not specified in the publication) [Friedman 2009]; 0.005 mM for N-hexyl-N-[2-hydroxy-2-(1,2,3,4-tetrahydrophenanthren-9-yl)ethyl]hexan-1-aminium (pH 5.0, temperature not specified in the publication) [Friedman 2009]; 0.017 mM for N-hexyl-N-[2-hydroxy-2-(phenanthren-9-yl)ethyl]hexan-1-aminium (pH 5.0, temperature not specified in the publication) [Friedman 2009]; 0.018 mM for 3,5,12-trihydroxy-3-(hydroxyacetyl)-10-methoxy-6,11-dioxo-1,2,3,4,5a,6,11,11a-octahydrotetracen-1-yl 3,4-di-O-acetyl-2,6-dideoxyhexopyranoside (pH 5.0, temperature not specified in the publication) [Friedman 2009]; 0.019 mM for N-[2-hydroxy-2-(1,2,3,4-tetrahydrophenanthren-9-yl)ethyl]-N-pentylpentan-1-aminium (pH 5.0, temperature not specified in the publication) [Friedman 2009]
IC50 in Plasmodium falciparum: 0.02 mM for 1-[2-hydroxy-3-(1,2,3,4,5,6,7,8-octahydrophenanthren-9-yloxy)propyl]-4-(3-methoxyphenyl)piperazin-1-ium (pH 5.0, temperature not specified in the publication) [Friedman 2009]; 0.024 mM for N-[3-(2,7-dichloro-9H-fluoren-4-yl)-3-hydroxypropyl]-N-pentylpentan-1-aminium (pH 5.0, temperature not specified in the publication) [Friedman 2009]; 0.032 mM for N-[3-(9H-fluoren-2-yl)-3-hydroxypropyl]-N-pentylpentan-1-aminium (pH 5.0, temperature not specified in the publication) [Friedman 2009]; 0.056 mM for 5-[bis[(benzyloxy)carbonyl]amino]-6-[[1-hydrazinyl-3-(4-hydroxyphenyl)-1-oxopropan-2-yl]amino]-6-oxohexan-1-aminium (pH 5.0, temperature not specified in the publication) [Friedman 2009]; 0.062 mM for 3-[3-(4-chlorophenyl)-3-hydroxy-3-phenylpropyl]-3-azoniabicyclo[4.2.1]nonane (pH 5.0, temperature not specified in the publication) [Friedman 2009]; 0.095 mM for N,N-dibutyl-3-(1,4-dihydronaphthalen-1-yl)-3-hydroxybutan-1-aminium (pH 5.0, temperature not specified in the publication) [Friedman 2009]; 0.014 mM for LCu(CH3COO)2 (pH 4.7, 37°C) [Mohapatra 2010]; 0.017 mM for LCuCl2 (pH 4.7, 37°C) [Mohapatra 2010]; 0.000022 mM for N-((S)-1-(((2S,3S)-3-hydroxy-5-oxo-5-(((S)-1-oxo-3-phenyl-1-(prop-2-yn-1-ylamino)propan-2-yl)amino)-1-phenylpentan-2-yl)-amino)-3-methyl-1-oxobutan-2-yl)picolinamide (pH 5.0, 37°C) [Gupta 2010]; 0.000028 mM for N-((S)-1-(((2S,3S)-5-(((R)-1-(((S)-1-amino-4-methyl-1-oxopentan-2-yl)amino)-3-chloro-1-oxopropan-2-yl)amino)-3-hydroxy-5-oxo-1-phenylpentan-2-yl)amino)-3-methyl-1-oxobutan-2-yl)-picolinamide (pH 5.0, 37°C) [Gupta 2010]; 0.000141 mM for N-((S)-1-(((2S,3S)-5-(((S)-1-(((S)-1-amino-4-methyl-1-oxopentan-2-yl)amino)-1-oxopent-4-yn-2-yl)amino)-3-hydroxy-5-oxo-1-phenylpentan-2-yl)amino)-3-methyl-1-oxobutan-2-yl)-picolinamide (pH 5.0, 37°C) [Gupta 2010]; 0.000333 mM for N-((S)-1-(((2S,3S)-5-(((S)-1-(((S)-1-amino-4-methyl-1-oxopentan-2-yl)amino)-3-cyano-1-oxopropan-2-yl)amino)-3-hydroxy-5-oxo-1-phenylpentan-2-yl)amino)-3-methyl-1-oxobutan-2-yl)picolinamide (pH 5.0, 37°C) [Gupta 2010]; 0.007 mM for N-([(1RS)-3,3-difluoro-4-oxocyclohexyl]methyl)-2-(2-naphthyl)-N-(4-pentylphenyl)acetamide (pH 5.0, 37°C) [Faeh 2009]; 0.01 mM for (1RS) 3,3-difluoro-N-[2-(2-naphthyl)ethyl]-4-oxo-N-(4-pentylphenyl)cyclohexanecarboxamide (pH 5.0, 37°C) [Faeh 2009]; 0.013 mM for N-(4-hexylphenyl)-2-(2-naphthyl)-N-piperidin-4-ylacetamide hydrochloride (pH 5.0, 37°C) [Faeh 2009]; 0.016 mM for N-([(1RS,4SR)-3,3-difluoro-4-hydroxycyclohexyl]methyl)-2-(2-naphthyl)-N-(4-pentylphenyl)acetamide (pH 5.0, 37°C) [Faeh 2009]
IC50 in Plasmodium falciparum: 0.019 mM for N-([(1RS,4RS)-3,3-difluoro-4-hydroxycyclohexyl]methyl)-2-(2-naphthyl)-N-(4-pentylphenyl)acetamide (pH 5.0, 37°C) [Faeh 2009]; 0.019 mM for 2-(2-naphthyl)-N-(4-pentylphenyl)-N-piperidin-4-ylacetamide hydrochloride (pH 5.0, 37°C) [Faeh 2009]; 0.02 mM for N-[(1SR,3SR)-4,4-difluoro-3-hydroxycyclohexyl]-2-(2-naphthyl)-N-(4-pentylphenyl)acetamide (pH 5.0, 37°C) [Faeh 2009]; 0.024 mM for N-[(1SR,3RS)-4,4-difluoro-3-hydroxycyclohexyl]-2-(2-naphthyl)-N-(4-pentylphenyl)acetamide (pH 5.0, 37°C) [Faeh 2009]; 0.024 mM for N-[4,4-difluoro-3-oxocyclohexyl]-2-(2-naphthyl)-N-(4-pentylphenyl)-acetamide (pH 5.0, 37°C) [Faeh 2009]; 0.038 mM for (1SR,4RS)-3,3-difluoro-4-hydroxy-N-[2-(2-naphthyl)ethyl]-N(4-pentylphenyl)cyclohexanecarboxamide (pH 5.0, 37°C) [Faeh 2009]; 0.043 mM for (1RS,4RS)-3,3-difluoro-4-hydroxy-N-[2-(2-naphthyl)ethyl]-N(4-pentylphenyl)cyclohexanecarboxamide (pH 5.0, 37°C) [Faeh 2009]; 0.1 mM for N-([(1SR,4SR)-3,3-difluoro-4-hydroxycyclopentyl]methyl)-2-(2-naphthyl)-N-(4-pentylphenyl)acetamide (value above, pH 5.0, 37°C) [Faeh 2009]; 0.1 mM for N-([(1SR,4RS)-3,3-difluoro-4-hydroxycyclopentyl]methyl)-2-(2-naphthyl)-N-(4-pentylphenyl)acetamide (value above, pH 5.0, 37°C) [Faeh 2009]; 0.1 mM for N-([(1RS)-3,3-difluoro-4-oxocyclopentyl]methyl)-2-(2-naphthyl)-N-(4-pentylphenyl)acetamide (value above, pH 5.0, 37°C) [Faeh 2009]; 0.0147 mM for 1-(biphenyl-4-yl)-2-[2-(pyridin-2-yl)-1H-benzimidazol-1-yl]ethanone (pH 5.0, temperature not specified in the publication) [Saify 2012]; 0.0212 mM for 1-(4-chlorophenyl)-2-[2-(pyridin-2-yl)-1H-benzimidazol-1-yl]ethanone (pH 5.0, temperature not specified in the publication) [Saify 2012]; 0.0305 mM for 1-(4-nitrophenyl)-2-[2-(pyridin-2-yl)-1H-benzimidazol-1-yl]ethanone (pH 5.0, temperature not specified in the publication) [Saify 2012]; 0.0000043 mM for N-[(2S,3S)-2-hydroxy-3-[(phenoxyacetyl)amino]-4-phenylbutyl]-N-[2-(4-methoxyphenyl)ethyl]piperidine-4-carboxamide (predicted inhibition constant, temperature not specified in the publication, pH not specified in the publication) [Dali 2011]; 0.000006 mM for (2R,3R,4S,6R)-6-[[(E)-2-(4-acetylphenyl)ethenyl]oxy]-2-[[(2E)-3-(4-acetylphenyl)prop-2-en-1-yl]oxy]-3,4-dihydroxy-N,N'-bis[(1S,2R)-2-hydroxy-2,3-dihydro-1H-inden-1-yl]heptanediamide (predicted inhibition constant, temperature not specified in the publication, pH not specified in the publication) [Dali 2011]; 0.00001 mM for N-[(2S,3S)-5-[[(2S)-1-[[(2S)-1-amino-4-methyl-1-oxopentan-2-yl]amino]-1-oxopropan-2-yl]amino]-1-[(4-bromobenzyl)oxy]-3-hydroxy-5-oxopentan-2-yl]-2,4,6-trifluorobenzamide (predicted inhibition constant, temperature not specified in the publication, pH not specified in the publication) [Dali 2011]
IC50 in Plasmodium falciparum: 0.0000005 mM for N'-(3,4-dimethylacridin-9-yl)-3-methylbenzohydrazide (pH and temperature not specified in the publication) [Huizing 2015]; 0.000004 mM for N'-(3,4-dimethylacridin-9-yl)-2-hydroxybenzohydrazide (pH and temperature not specified in the publication) [Huizing 2015]; 0.0000043 mM for (1Z)-(3,4-dimethoxyphenyl)-N'-[[(3,4,5-trichlorophenoxy)acetyl]oxy]ethanimidamide (pH and temperature not specified in the publication) [Huizing 2015]; 0.0000044 mM for N-(cyclopentylcarbamothioyl)-4-ethoxy-3-nitrobenzamide (pH and temperature not specified in the publication) [Huizing 2015]; 0.0000055 mM for 4-amino-N'-[(2,4-dichlorophenyl)methoxy]-N-(2-methylphenyl)-1,2,5-oxadiazole-3-carboximidamide (pH and temperature not specified in the publication) [Huizing 2015]; 0.0000064 mM for 4-amino-N'-(benzyloxy)-N-(2-methylphenyl)-1,2,5-oxadiazole-3-carboximidamide (pH and temperature not specified in the publication) [Huizing 2015]; 0.0000076 mM for N'-(4-chlorophenyl)-N'-(2-[[(3-chlorophenyl)carbamoyl]amino]phenyl)urea (pH and temperature not specified in the publication) [Huizing 2015]; 0.0000088 mM for N-[(E)-[(2,4-dimethylphenyl)amino][(4-oxo-1,4,5,6,7,8-hexahydroquinolin-2-yl)amino]methylidene]benzamide (pH and temperature not specified in the publication) [Huizing 2015]; 0.0000095 mM for N-(3,4-dichlorophenyl)-2-[(4,6-dimethylpyrimidin-2-yl)amino]-3a,4,5,6,7,7a-hexahydro-1H-benzimidazole-1-carboxamide (pH and temperature not specified in the publication) [Huizing 2015]; 0.000018 mM for N-[(3-ethyl-1,2-oxazol-5-yl)methyl]-N-[1-(3-methylbutyl)piperidin-4-yl]-4-pentylbenzamide (pH and temperature not specified in the publication) [Huizing 2015]; 0.000019 mM for N-([5-[3,5-bis(trifluoromethyl)phenyl]furan-2-yl]methyl)-N-[1-(3-methylbutyl)piperidin-4-yl]-4-pentylbenzamide (pH and temperature not specified in the publication) [Huizing 2015]; 0.00003 mM for (1R,2R,3R,4S)-3-[[4-(2-cyclopentylethyl)phenyl]sulfonyl]-N-(naphthalen-2-ylmethyl)-7-azabicyclo[2.2.1]heptan-2-amine (pH and temperature not specified in the publication) [Huizing 2015]; 0.000031 mM for N-([[1-(3-methylbutyl)piperidin-4-yl](4-pentylbenzoyl)amino]methyl)-1-benzothiophene-2-carboxamide (pH and temperature not specified in the publication) [Huizing 2015]; 0.000032 mM for N-[[5-(3,4-dimethoxybenzyl)-1,2,4-oxadiazol-3-yl]methyl]-N-[1-(3-methylbutyl)piperidin-4-yl]-4-pentylbenzamide (pH and temperature not specified in the publication) [Huizing 2015]; 0.000034 mM for methyl [4'-([[1-(1H-imidazol-2-ylmethyl)piperidin-4-yl](4-pentylbenzoyl)amino]methyl)biphenyl-4-yl]acetate (pH and temperature not specified in the publication) [Huizing 2015]
IC50 in Plasmodium falciparum: 0.000039 mM for 2,3,4-trifluoro-N-([[1-(3-methylbutyl)piperidin-4-yl](4-pentylbenzoyl)amino]methyl)benzamide (pH and temperature not specified in the publication) [Huizing 2015]; 0.000047 mM for N-[[5-(3,4-dichlorophenyl)furan-2-yl]methyl]-N-[1-(3-methylbutyl)piperidin-4-yl]-4-pentylbenzamide (pH and temperature not specified in the publication) [Huizing 2015]; 0.00005 mM for (1R,2R,3R,4S)-3-[(4-heptylphenyl)sulfonyl]-N-(naphthalen-2-ylmethyl)-7-azabicyclo[2.2.1]heptan-2-amine (pH and temperature not specified in the publication) [Huizing 2015]; 0.00005 mM for (1R,2R,3R,4S)-3-[[4-(4,4-dimethylpentyl)phenyl]sulfonyl]-N-(naphthalen-2-ylmethyl)-7-azabicyclo[2.2.1]heptan-2-amine (pH and temperature not specified in the publication) [Huizing 2015]; 0.000054 mM for N-[1-(3-methylbutyl)piperidin-4-yl]-5-pentyl-N-[[4'-(piperidin-1-ylcarbonyl)biphenyl-4-yl]methyl]pyridine-2-carboxamide (pH and temperature not specified in the publication) [Huizing 2015]; 0.000067 mM for N-[[5-(2,5-dichlorophenyl)furan-2-yl]methyl]-N-[1-(3-methylbutyl)piperidin-4-yl]-4-pentylbenzamide (pH and temperature not specified in the publication) [Huizing 2015]; 0.000089 mM for (1R,2R,3R,4S,5R)-5-[(cyclobutylamino)methyl]-N-(naphthalen-2-ylmethyl)-3-[(4-pentylphenyl)sulfonyl]-7-azabicyclo[2.2.1]heptan-2-amine (pH and temperature not specified in the publication) [Huizing 2015]; 0.0001 mM for (1R,2R,3R,4S,5R)-5-[(cyclopentylamino)methyl]-N-(naphthalen-2-ylmethyl)-3-[(4-pentylphenyl)sulfonyl]-7-azabicyclo[2.2.1]heptan-2-amine (pH and temperature not specified in the publication) [Huizing 2015]; 0.000113 mM for N-[1-(3-methylbutyl)piperidin-4-yl]-N-[[methyl(pyridin-3-yl)amino]methyl]-4-pentylbenzamide (pH and temperature not specified in the publication) [Huizing 2015]; 0.00013 mM for (1R,2R,3R,4S)-3-[(4-hexylphenyl)sulfonyl]-N-(naphthalen-2-ylmethyl)-7-azabicyclo[2.2.1]heptan-2-amine (pH and temperature not specified in the publication) [Huizing 2015]; 0.000145 mM for N-[1-(3-methylbutyl)piperidin-4-yl]-N-(2-[4-[methyl(2-methylquinolin-4-yl)amino]phenyl]ethyl)-4-pentylbenzamide (pH and temperature not specified in the publication) [Huizing 2015]; 0.000146 mM for N-([[1-(3-methylbutyl)piperidin-4-yl](4-pentylbenzoyl)amino]methyl)pyridine-3-carboxamide (pH and temperature not specified in the publication) [Huizing 2015]; 0.00015 mM for (1R,2R,3R,4S)-N-(naphthalen-2-ylmethyl)-3-[[4-(pentyloxy)phenyl]sulfonyl]-7-azabicyclo[2.2.1]heptan-2-amine (pH and temperature not specified in the publication) [Huizing 2015]
IC50 in Plasmodium falciparum: 0.00017 mM for (1R,2R,3R,4S)-3-[[4-(2-cyclobutylethyl)phenyl]sulfonyl]-N-(naphthalen-2-ylmethyl)-7-azabicyclo[2.2.1]heptan-2-amine (pH and temperature not specified in the publication) [Huizing 2015]; 0.00019 mM for (1R,2R,3R,4S)-3-[[4-(3-cyclopentylpropyl)phenyl]sulfonyl]-N-(naphthalen-2-ylmethyl)-7-azabicyclo[2.2.1]heptan-2-amine (pH and temperature not specified in the publication) [Huizing 2015]; 0.000236 mM for N-[[5-(4-chlorophenyl)-1,2-oxazol-3-yl]methyl]-N-[1-(3-methylbutyl)piperidin-4-yl]-4-pentylbenzamide (pH and temperature not specified in the publication) [Huizing 2015]; 0.000284 mM for (1R,2R,3R,4S,6R)-6-[(cyclobutylamino)methyl]-N-(naphthalen-2-ylmethyl)-3-[(4-pentylphenyl)sulfonyl]-7-azabicyclo[2.2.1]heptan-2-amine (pH and temperature not specified in the publication) [Huizing 2015]; 0.000289 mM for (1R,2R,3R,4S,6R)-6-[(cyclopentylamino)methyl]-N-(naphthalen-2-ylmethyl)-3-[(4-pentylphenyl)sulfonyl]-7-azabicyclo[2.2.1]heptan-2-amine (pH and temperature not specified in the publication) [Huizing 2015]; 0.00035 mM for (1R,2R,3R,4S)-3-[[4-(6-fluorohexyl)phenyl]sulfonyl]-N-(naphthalen-2-ylmethyl)-7-azabicyclo[2.2.1]heptan-2-amine (pH and temperature not specified in the publication) [Huizing 2015]; 0.00038 mM for (1R,2R,3R,4S)-3-[[4-(3-cyclohexylpropyl)phenyl]sulfonyl]-N-(naphthalen-2-ylmethyl)-7-azabicyclo[2.2.1]heptan-2-amine (pH and temperature not specified in the publication) [Huizing 2015]; 0.0005 mM for (5-[[(4-bromobenzoyl)oxy]methyl]-2,3,4,7-tetrahydro-1H-azepin-3-yl)methyl 4-aminobenzoate (pH and temperature not specified in the publication) [Huizing 2015]; 0.00055 mM for N,N'-(3S,4S)-pyrrolidine-3,4-diylbis(N-benzyl-2-phenylacetamide) (pH and temperature not specified in the publication) [Huizing 2015]; 0.00064 mM for N-benzyl-2-bromo-N-[[4-([[3-(2,4-dichlorophenyl)propyl][2-(1,3-dioxo-1,3-dihydro-2H-isoindol-2-yl)ethyl]amino]methyl)pyrrolidin-3-yl]methyl]-4,5-dimethoxybenzamide (pH and temperature not specified in the publication) [Huizing 2015]; 0.00068 mM for (1R,2R,3R,4S)-N-(naphthalen-2-ylmethyl)-3-[(4-pentylphenyl)sulfonyl]-7-azabicyclo[2.2.1]heptan-2-amine (pH and temperature not specified in the publication) [Huizing 2015]; 0.00079 mM for 6-[4-([(1S,2R,3R,4R)-3-[(naphthalen-2-ylmethyl)amino]-7-azabicyclo[2.2.1]hept-2-yl]sulfonyl)phenyl]hexan-1-ol (pH and temperature not specified in the publication) [Huizing 2015]; 0.00081 mM for N-benzyl-2-bromo-N-[[4-([[3-(2,4-dichlorophenyl)propyl](3-phenylpropyl)amino]methyl)pyrrolidin-3-yl]methyl]-4,5-dimethoxybenzamide (pH and temperature not specified in the publication) [Huizing 2015]

Enzyme: EC 3.4.23.39: plasmepsin II.

References:
[Corminboeuf 2006] Corminboeuf, O.; Dunet, G.; Hafsi, M.; Grimont, J.; Grisostomi, C.; Meyer, S.; Binkert, C.; Bur, D.; Jones, A.; Prade, L.; Brun, R.; Boss, C. Inhibitors of plasmepsin II-potential antimalarial agents (2006), Bioorg. Med. Chem. Lett., 16, 6194-6199.
[Boss 2004] Boss, C.; Richard-Bildstein, S.; Furnari, R.; Bourgeois, J.; Corminboeuf, O.; Grisostomi, C.; Coppex, L.; Harris, L.; Prade, L.; Meyer, S.; Binkert, C.; Fischli, W.; Brun, R.; Weller, T. Inhibitors of plasmepsin II - potential antimalarial agents (2004), Chimia, 58, 634-639.
[Hof 2006] Hof, F.; Schutz, A.; Fah, C.; Meyer, S.; Bur, D.; Liu, J.; Goldberg, D.E.; Diederich, F. Starving the malaria parasite: inhibitors active against the aspartic proteases plasmepsins I, II, and IV (2006), Angew. Chem., 45, 2138-2141.
[Boss 2006] Boss, C.; Corminboeuf, O.; Grisostomi, C.; Meyer, S.; Jones, A.F.; Prade, L.; Binkert, C.; Fischli, W.; Weller, T.; Bur, D. Achiral, cheap, and potent inhibitors of plasmepsins I, II, and IV (2006), ChemMedChem, 1, 1341-1345.
[Degliesposti 2009] Degliesposti, G.; Kasam, V.; Da Costa, A.; Kang, H.K.; Kim, N.; Kim, D.W.; Breton, V.; Kim, D.; Rastelli, G. Design and discovery of plasmepsin II inhibitors using an automated workflow on large-scale grids (2009), ChemMedChem, 4, 1164-1173.
[Friedman 2009] Friedman, R.; Caflisch, A. Discovery of plasmepsin inhibitors by fragment-based docking and consensus scoring (2009), ChemMedChem, 4, 1317-1326.
[Mohapatra 2010] Mohapatra, S.C.; Tiwari, H.K.; Singla, M.; Rathi, B.; Sharma, A.; Mahiya, K.; Kumar, M.; Sinha, S.; Chauhan, S.S. Antimalarial evaluation of copper(II) nanohybrid solids: inhibition of plasmepsin II, a hemoglobin-degrading malarial aspartic protease from Plasmodium falciparum (2010), J. Biol. Inorg. Chem., 15, 373-385.
[Gupta 2010] Gupta, D.; Yedidi, R.S.; Varghese, S.; Kovari, L.C.; Woster, P.M. Mechanism-based inhibitors of the aspartyl protease plasmepsin II as potential antimalarial agents (2010), J. Med. Chem., 53, 4234-4247.
[Faeh 2009] Faeh, C.; Hardegger, L.A.; Baitsch, L.; Schweizer, W.B.; Meyer, S.; Bur, D.; Diederich, F. New organofluorine building blocks: inhibition of the malarial aspartic proteases plasmepsin II and IV by alicyclic alpha,alpha-difluoroketone hydrates (2009), Org. Biomol. Chem., 7, 3947-3957.
[Saify 2012] Saify, Z.S.; Azim, M.K.; Ahmad, W.; Nisa, M.; Goldberg, D.E.; Hussain, S.A.; Akhtar, S.; Akram, A.; Arayne, A.; Oksman, A.; Khan, I.A. New benzimidazole derivatives as antiplasmodial agents and plasmepsin inhibitors: Synthesis and analysis of structure-activity relationships (2012), Bioorg. Med. Chem. Lett., 22, 1282-1286.
[Dali 2011] Dali, B.; Keita, M.; Megnassan, E.; Frecer, V.; Miertus, S. Insight into selectivity of peptidomimetic inhibitors with modified statine core for plasmepsin II of Plasmodium falciparum over human Cathepsin D (2011), Chem. Biol. Drug Des., 79, 411-430.
[Huizing 2015] Huizing, A.P.; Mondal, M.; Hirsch, A.K. Fighting malaria structureguided discovery of nonpeptidomimetic plasmepsin inhibitors (2015), J. Med. Chem., 58, 5151-5163 .